Transferred to 2.1.1.221 and 2.1.1.228
EC 2.1.1.31
Class: Transferases > Transferring one-carbon groups > Methyltransferases

## Comment
* Transferred entry: tRNA (guanine-N1-)-methyltransferase. Now covered by EC 2.1.1.221 (tRNA (guanine9-N1)-methyltransferase) and EC 2.1.1.228 (tRNA (guanine37-N1)-methyltransferase).

## History
* EC 2.1.1.31 created 1972, deleted 2011
